Pathway figure: Hedgehog Signal Transduction Network
Paper: The Hedgehog Signal Transduction Network. David J. Robbins, et al. Sci Signal. ;5(246):re6-re6. PMC3705708, Fig. 1
Possible Homo sapiens genes, matched automatically to the figure's text: SMO, SUFU, BOC, KIF7

Caption: (A) Hh signaling in Drosophila. In the absence of Hh (left), Ptc prevents Smo membrane localization and activation so that Smo is retained on intracellular vesicles. In this context, full-length Ci (yellow, indicating partial activity) is held in a microtubule-associated complex containing the kinesin-like protein Costal2 (Cos2), the kinase Fused (Fu), and Suppressor of Fused (Sufu), which promotes phosphorylation of Ci by PKA, GSK3, and CK1 and its partial proteasomal processing into a transcriptional repressor form (CiR, red). Binding of Hh to the receptor complex composed of Ptc and an Ihog co-receptor (Ihog or Boi, right) results in internalization of the ligand-receptor complex and phosphorylation and translocation of Smo to the plasma membrane, where it interacts with Cos2 to partially disrupt the microtubule-associated complex, leading to release of Ci and activation of the heterotrimeric Gi protein. Ci is subsequently converted into a fully active labile transcriptional activator (CiA, blue) by an unknown mechanism. (B) Hh signaling in vertebrates. Hh signaling in vertebrates is similar to Hh signaling in Drosophila, with the important distinction that signaling takes place on primary cilia. When a Hh ligand binds to the receptor complex formed by Ptc and an Ihog co-receptor (Cdo, Boc, or Gas1), Smo translocates to both the plasma membrane and to the primary cilium, where it regulates Gli processing and activation.
